# The Fusexin1 (Fsx1) Family (TC 1.N.9)

Transporter Classification Database family. Class 1: Channels/Pores; subclass 1.N: .

The Fusexin1 (Fsx1) Family Moi et al. discovered archaeal fusexins homologous to eukaryotic HAP2/GCS1 gamete fusion proteins (Moi et al. 2022). Sexual reproduction consists of genome reduction by meiosis and subsequent gamete fusion. The presence of genes homologous to eukaryotic meiotic genes in archaea and bacteria suggests that DNA repair mechanisms evolved towards meiotic recombination. However, fusogenic proteins resembling those found in gamete fusion in eukaryotes had not been found in prokaryotes. Moi et al. 2022 identified archaeal proteins that are homologs of fusexins of animals, plants and viruses, a superfamily of fusogens that mediate eukaryotic gamete and somatic cell fusion, as well as virus entry. The crystal structure of a trimeric archaeal fusexin (Fusexin1 or Fsx1) reveals an archetypical fusexin architecture with unique features such as a six-helix bundle and an additional globular domain. Ectopically expressed Fusexin1 can fuse mammalian cells, and this process involves the additional globular domain and a conserved fusion loop. Furthermore, archaeal fusexin genes are found within integrated mobile elements, suggesting potential roles in cell-cell fusion and gene exchange in archaea, as well as different scenarios for the evolutionary history of fusexins.